Relations of Homo sapiens PSME3IP1 in Comparative Toxicogenomics Database, through Pathway Commons
Pathway Commons computed the links between genes from records about chemicals. Many just mean that two genes share a chemical or a treatment in the cited papers.

PSME3IP1 has its state changed by AQP7 [PMID 11972053, 32406909]; AQP9 [PMID 11972053, 19341753, 32406909]; AS3MT [PMID 28537708, 32406909]; CTSL [PMID 23968587, 32406909]; GSTO1 [PMID 16930657, 32406909]; OGA; PNP [PMID 12928150, 19248796, 32406909]; SLCO1B1 [PMID 16479312, 32406909].
PSME3IP1 is affected by (-)-epigallocatechin 3-gallate [PMID 22079256]; CGP 52608 [PMID 28238834]; Resveratrol [PMID 23557933]; aflatoxin B1 [PMID 27153756]; arsenite(3-) [PMID 32406909]; atrazine [PMID 22378314]; benzo[a]pyrene [PMID 26238291]; bisphenol A [PMID 36232920]; chlorpyrifos [PMID 16790487]; chromium(6+) [PMID 30690063]; copper(II) sulfate [PMID 19549813]; doxorubicin [PMID 29803840]; enzyme inhibitor [PMID 23301498]; ivermectin [PMID 32959892]; paracetamol [PMID 26690555]; potassium chromate [PMID 22079256, 22714537]; valproic acid [PMID 29154799].
PSME3IP1 is in a complex with G3BP1; RORA.